Reaction: 3-hydroxybenzoate (MNXM1091763) + NADH (MNXM10) + H(+) (MNXM1) + O2 (MNXM735438) = 2,5-dihydroxybenzoate (MNXM850) + NAD(+) (MNXM8) + H2O (WATER)
Mass and charge balanced.

The same reaction in each source database:
- KEGG: 3-Hydroxybenzoate + Oxygen + NADH + H+ <=> 2,5-Dihydroxybenzoate + NAD+ + H2O
- MetaCyc: 3-hydroxybenzoate + dioxygen + NADH + H+ => gentisate + H2O + NAD+
- Rhea: 3-hydroxybenzoate + NADH + O2 + H(+) = 2,5-dihydroxybenzoate + NAD(+) + H2O
- SABIO-RK: NADH + H+ + O2 + 3-Hydroxybenzoate = NAD+ + H2O + 2,5-Dihydroxybenzoate
- ModelSEED: NADH + O2 + H+ + 3-Hydroxybenzoate = H2O + NAD + Gentisate

Names: 3-hydroxybenzoate,NADH:oxygen oxidoreductase (6-hydroxylating); 3-hydroxybenzoate 6-hydroxylase; 3-hydroxybenzoate 6-monooxygenase; 3-hydroxybenzoic acid-6-hydroxylase; R02589; m-hydroxybenzoate 6-hydroxylase
EC numbers: 1.14.13.24 (3-hydroxybenzoate 6-monooxygenase)
Source identifiers: KEGG R02589, MetaCyc 3-HYDROXYBENZOATE-6-MONOOXYGENASE-RXN, Rhea 22692, SABIO-RK 2495, ModelSEED rxn01884
MetaNetX MNXR107599
